Relations of Homo sapiens ONECUT2 in Comparative Toxicogenomics Database, through Pathway Commons
Gene-to-gene relations here were derived automatically, often by joining two papers through a shared chemical. They need not mean that one gene acts on the other.

ONECUT2 has its expression controlled by ESR2 [PMID 20404318]; NOG [PMID 27188386].
ONECUT2 is affected by (-)-epigallocatechin 3-gallate [PMID 22079256]; 17beta-estradiol [PMID 20404318, 31614463, 32145629]; CGP 52608 [PMID 28238834]; aflatoxin B1 [PMID 27153756, 30157460]; all-trans-retinoic acid [PMID 21934132]; benzo[a]pyrene [PMID 27901495]; bis(2-ethylhexyl) phthalate [PMID 31163220]; bisphenol A [PMID 32387340, 35598803]; cisplatin [PMID 21791302]; cyclosporin A [PMID 20106945, 25562108]; dorsomorphin [PMID 27188386]; entinostat [PMID 26272509, 27188386]; fulvestrant [PMID 31601247]; leflunomide [PMID 28988120]; mercury dibromide [PMID 26272509, 27188386]; panobinostat [PMID 21791302]; paracetamol [PMID 21420995]; phenylmercury acetate [PMID 26272509, 27188386]; potassium chromate [PMID 22079256]; quercetin [PMID 21632981]; trichostatin A [PMID 24935251]; valproic acid [PMID 23179753, 24383497, 24935251, 26272509, 27188386, 28001369]; vorinostat [PMID 26272509, 27188386].
ONECUT2 is in a complex with RORA.